mucochloric acid
Cricetulus griseus, Comparative Toxicogenomics Database, MeSH C014117

Mucochloric acid results in increased mutagenesis of gene:
- HPRT1 (PMID 7607182)
